Pathway figure: Control of Pax3 expression in the caudal neurectoderm via NCE2
Paper: Caudal-related Homeobox (Cdx) Protein-dependent Integration of Canonical Wnt Signaling on Paired-box 3 (Pax3) Neural Crest Enhancer. Oraly Sanchez- Ferras, et al. J Biol Chem. 2012 May 11;287(20):16623-16635. PMC3351347, F7
Candidate Homo sapiens genes, from OCR of the figure and alias matching: TEAD2, CTNNB1, PAX3, SHH

Caption: Control of Pax3 expression in the caudal neurectoderm via NCE2. Induction of Pax3 expression in the posterior neural plate is controlled by the Wnt-Cdx pathway. Expression in the closed neural tube is later maintained by the activity of Tead2 as well as Brn1/2 transcription factors. Restriction of Pax3 expression at the lateral neural plate and dorsal neural tube is ensured by repressive Shh signals emerging from the node, notochord, and floor plate. An unknown neuron-specific Cdx co-factor might also be involved in the spatial restriction of NCE2 activity.
